iACB23LX: Novel high-quality model of A. baumannii ATCC 17978 (BioModels MODEL2309120001): Biotin metabolism
Organism: Acinetobacter baumannii ATCC 17978
7 reactions and 5 genes.

reaction | equation | compartment | EC | gene rule | PMID
CHCOAL: 6-carboxyhexanoate-CoA ligase | ATP + CoA + Pimelate → AMP + Pimeloyl-CoA + Diphosphate | cytosol | 6.2.1.14 | - | -
AOXSr: 8-amino-7-oxononanoate synthase | L-Alanine + H+ + Pimeloyl-CoA ⇌ 8-Amino-7-oxononanoate + CO2 + CoA | cytosol | 2.3.1.47 | YP_001083847.1 | -
AMAOTr: Adenosylmethionine-8-amino-7-oxononanoate transaminase | 8-Amino-7-oxononanoate + S-Adenosyl-L-methionine ⇌ S-Adenosyl-4-methylthio-2-oxobutanoate + 7,8-Diaminononanoate | cytosol | 2.6.1.62 | YP_001083846.1 | -
DBTS: Dethiobiotin synthase | ATP + CO2 + 7,8-Diaminononanoate → ADP + Dethiobiotin + 3 H+ + Phosphate | cytosol | 6.3.3.3 | YP_001083849.1 | -
EPMEACPR: Enoylpimeloyl-[ACP] methyl ester reductase | Enoylpimeloyl-[acyl-carrier protein] methyl ester + H+ + NADPH → Pimeloyl-[acyl-carrier protein] methyl ester + NADP+ | cytosol | 1.3.1.10 | YP_001083589.1 | -
PMEACPE: Pimeloyl-[ACP] methyl ester esterase | H2O + Pimeloyl-[acyl-carrier protein] methyl ester → Pimeloyl-[acyl-carrier protein] + Methanol + H+ | cytosol | 3.1.1.85 | YP_001083845.1 | -
AOXSr2: 8-amino-7-oxononanoate synthase | L-Alanine + Pimeloyl-[acyl-carrier protein] + H+ → 8-Amino-7-oxononanoate + Acyl carrier protein + CO2 | cytosol | 2.3.1.47 | YP_001083847.1 | -